NDUFA9: innate immunity interactions
Curated in InnateDB. Organism: Homo sapiens.

- NDUFA9 interacts with NDUFS3 (physical association). anti tag coimmunoprecipitation, lymphocyte, chronic myeloid leukemia cell, PMID 18485875; affinity chromatography technology, PMID 18485875
- RNF2 interacts with NDUFA9 (physical association). coimmunoprecipitation, epithelial cell, prostate gland, PMID 24457600; affinity chromatography technology, PMID 24457600